Pathway: chorismate biosynthesis
Organism: Streptococcus pyogenes serotype M2 (strain MGAS10270)

Class: Metabolic intermediate biosynthesis

Sub-pathway: chorismate from D-erythrose 4-phosphate and phosphoenolpyruvate
Step 3 of 7: 3-dehydroquinate dehydratase, gene aroD (MGAS10270_Spy0679), UniProt Q1JHJ2, EC 4.2.1.10
  3-dehydroquinate = 3-dehydroshikimate + H2O [RHEA:21096]
  Evidence for the pathway: by sequence model
Step 4 of 7: Shikimate dehydrogenase (NADP(+)), gene aroE (MGAS10270_Spy1418), UniProt Q1JFS6, EC 1.1.1.25
  shikimate + NADP(+) = 3-dehydroshikimate + NADPH + H(+) [RHEA:17737]
  Evidence for the pathway: by sequence model
Step 5 of 7: Shikimate kinase, gene aroK (MGAS10270_Spy1157), UniProt Q1JGC2, EC 2.7.1.71
  shikimate + ATP = 3-phosphoshikimate + ADP + H(+) [RHEA:13121]
  Cofactors: Mg(2+)
  Location: Cytoplasm
  Evidence for the pathway: by sequence model
Step 6 of 7: 3-phosphoshikimate 1-carboxyvinyltransferase, gene aroA (MGAS10270_Spy1158), UniProt Q1JGC1, EC 2.5.1.19
  3-phosphoshikimate + phosphoenolpyruvate => 5-O-(1-carboxyvinyl)-3-phosphoshikimate + phosphate [RHEA:21256]
  Location: Cytoplasm
  Function: Catalyzes the transfer of the enolpyruvyl moiety of phosphoenolpyruvate (PEP) to the 5-hydroxyl of shikimate-3-phosphate (S3P) to produce enolpyruvyl shikimate-3-phosphate and inorganic phosphate.
  Evidence for the pathway: by sequence model
Step 7 of 7: Chorismate synthase, gene aroC (MGAS10270_Spy0680), UniProt Q1JHJ1, EC 4.2.3.5
  5-O-(1-carboxyvinyl)-3-phosphoshikimate = chorismate + phosphate [RHEA:21020]
  Cofactors: FMNH2
  Evidence for the pathway: by sequence model
